Receptor: Cd274
Organism: Mus musculus
Protein name: Programmed cell death 1 ligand 1

Ligands in cell-cell communication lists:
Cd80 (T-lymphocyte activation antigen CD80): listed by Baccin 2020, CellChatDB v2, ConnectomeDB2025, NicheNet v1; CD80 signalling; cell-cell contact; membrane ligand; curators' verdict: correct; PMID 17629517, 18585785, 37036990, 24819296
H2-Ea-ps: listed by NicheNet v1; predicted
Pdcd1 (Programmed cell death protein 1): listed by ConnectomeDB2025; most lists have ligand and receptor the other way round; inferred from the human pair; PMID 37389416